A KEGG ortholog group

Name of this ortholog: Dinovernavirus RNA-directed RNA polymerase VP2
KEGG ortholog K26263
Symbol: S2
EC: 2.7.7.48
